Pathway figure: TRPML1 links lysosomal calcium to autophagosome biogenesis through the activation of the CaMKKB/VPS34 pathway
Paper: TRPML1 links lysosomal calcium to autophagosome biogenesis through the activation of the CaMKKβ/VPS34 pathway. A. Scotto Rosato, et al. Nat Commun. 2019;10:5630. PMC6904751, F7
Possible Homo sapiens genes, matched automatically to the figure's text: ULK1, WIPI2, TFEB

Caption: Model of multistep regulation of autophagy by TRPML1. TRPML1 modulates autophagy in two steps: (1) by rapidly inducing AV biogenesis and AV–lysosomal fusion through the activation of the calcium/calmodulin-dependent protein kinase kinase (CaMKKβ)-mediated signaling and the two major protein complexes involved in autophagy initiation, ULK1 and hVPS34, and (2) by inducing TFEB nuclear translocation that promotes the transcription of autophagic and lysosomal genes, which is necessary for a sustained induction of autophagy.
